RHOU (ras homolog gene family, member U)
Signalling relations curated in SPIKE. Organism: Homo sapiens.

Member of: Rho GTPases (family)
Upstream: GRB2 activates (+) RHOU by physical interaction [Shutes 2004, PMID 15556869]
Downstream: RHOU activates (+) PAK1 by physical interaction [Tao 2001, PMID 11459829]
Interacts with: PLCG1 [PMID 15556869]; PTK2B (Y2H) [PMID 18086875]; NCK1 [PMID 15556869]; PTK2 (IP) [PMID 18086875]; NOXA1 [PMID 15556869]; PAK1 [PMID 15556869]; GRB2 [PMID 15556869]